interferon lambda 1
KEGG ortholog K05447
Symbol: IFNL1, IL29

## Pathways
Cytokine-cytokine receptor interaction (map04060)
JAK-STAT signaling pathway (map04630)

## Functional classification
KEGG Orthology (KO) > Brite Hierarchies > Protein families: signaling and cellular processes > Cytokines and growth factors
Cytokines and growth factors > Cytokines > Interferons

## Genes in model organisms
Homo sapiens (human): IFNL2, IFNL3, IFNL1

## Cross-references
GO: 0032003

## References
Sheppard P et al. IL-28, IL-29 and their class II cytokine receptor IL-28R. Nat Immunol 4:63-8 (2003) doi:10.1038/ni873
